Cell Envelope Biosynthesis in Acetobacter tropicalis
Subsystem of Ankrah2021 - Genome scale metabolic model of Drosophila gut microbe Acetobacter tropicalis (BioModels MODEL2002040004), a genome-scale metabolic model of Acetobacter tropicalis. It holds 1 reaction and 1 gene.

1. D-alanine-D-alanine ligase (reversible), EC 6.3.2.4
   2 D-Alanine + ATP ⇌ ADP + D-Alanyl-D-alanine + H+ + Phosphate  (cytoplasm)
   Genes: AtDm6_2037